# Hyaluronan and proteoglycan link protein 2 (gene HAPLN2, UniProt Q9GZV7, HMDBP10899, locus 1q23.1); also called Brain link protein 1

Organism: Homo sapiens
Location: Secreted; extracellular space; extracellular matrix
General function: Involved in binding
Specific function: Mediates a firm binding of versican V2 to hyaluronic acid. May play a pivotal role in the formation of the hyaluronan- associated matrix in the central nervous system (CNS) which facilitates neuronal conduction and general structural stabilization. Binds to hyaluronic acid
Domains: V-set (PF07686), Xlink (PF00193)

## Associated metabolites
Hyaluronic acid

## Gene Ontology
Function: binding; pattern binding; polysaccharide binding; glycosaminoglycan binding; hyaluronic acid binding
Process: cellular process; cell adhesion

## References
PMID 15489334, PMID 11027579